tenuecyclamide C (cpd22668) in ModelSEED biochemistry

formula C20H22N6O4S3, charge 0, mass 506.0; SMILES CSCC[C@@H]1NC(=O)c2csc(n2)CNC(=O)c2nc(oc2C)[C@H](C)NC(=O)c2csc1n2; InChIKey DMFUPHMBLSJHNR-ONGXEEELSA-N

MetaCyc CPD-10402

Formed in:
- H2O [inside] + ATP [inside] + tenuecyclamide C [outside] => ADP [inside] + Phosphate [inside] + H+ [inside] + tenuecyclamide C [inside] (rxn18622, EC 3.6.3.23)